Epinephrine
organism not stated, Comparative Toxicogenomics Database, MeSH D004837

Interactions in context:
- GCG protein results in increased abundance of Epinephrine (PMID 3281927)
- INS protein results in increased abundance of Epinephrine (PMID 9124547)
- MAOA protein results in decreased amination of Epinephrine (PMID 22023459)
- MAOA protein results in increased metabolism of Epinephrine (PMID 18361446, 21405131)
- MAOA protein results in increased oxidation of Epinephrine (PMID 21923198)
- OPRD1 protein affects the susceptibility to Epinephrine (PMID 16995444)
- OPRK1 protein affects the susceptibility to Epinephrine (PMID 16995444)
- OPRL1 protein affects the susceptibility to Epinephrine (PMID 16995444)
- OPRM1 protein affects the susceptibility to Epinephrine (PMID 16995444)
- SLC22A2 protein results in increased transport of Epinephrine (PMID 9812985)

Effects on cell and tissue processes:
- [Hydrocortisone co-treated with Epinephrine] inhibits the reaction [GCG protein results in decreased leukocyte chemotaxis], in Neutrophils, Cells, Cultured (PMID 3669109)
- [Lidocaine co-treated with Epinephrine] results in decreased leukocyte chemotaxis, in Macrophages (PMID 15032623)
- [Lidocaine co-treated with Epinephrine] results in decreased leukocyte chemotaxis, in Neutrophils (PMID 15032623)
- Dexamethasone promotes the reaction [Epinephrine results in increased lipid catabolic process], in Adipose Tissue (PMID 165365)
- Epinephrine results in increased lipid catabolic process, in Adipocytes (PMID 2161247)
- Epinephrine results in increased lipid catabolic process, in Adipose Tissue (PMID 165365)
- Hydrocortisone promotes the reaction [Epinephrine results in increased lipid catabolic process], in Adipose Tissue (PMID 165365)
- INS protein inhibits the reaction [Epinephrine results in increased lipid catabolic process], in Adipocytes (PMID 6290016)
- OXT protein inhibits the reaction [Epinephrine results in increased lipid catabolic process], in Adipocytes (PMID 6290016)
- [Epinephrine co-treated with GCG protein] inhibits the reaction [Hydrocortisone results in decreased lymphocyte activation], in Lymphocytes, Cells, Cultured (PMID 3669109)
- [Lidocaine co-treated with Epinephrine] results in decreased macrophage activation, in Macrophages (PMID 15032623)
- [Hydrocortisone co-treated with Epinephrine] inhibits the reaction [GCG protein results in decreased neutrophil activation], in Neutrophils, Cells, Cultured (PMID 3669109)
- [Lidocaine co-treated with Epinephrine] results in decreased neutrophil activation, in Neutrophils (PMID 15032623)
- [Epinephrine co-treated with Dopamine co-treated with Norepinephrine co-treated with Vasopressins] results in increased regulation of blood pressure, in Cardiovascular System (PMID 16803915)
- Epinephrine results in increased vasoconstriction (PMID 2987744)
